Reaction: 12alpha,13alpha-dihydroxyfumitremorgin C + dimethylallyl diphosphate = diphosphate + fumitremorgin B
Mass and charge balanced.

The same reaction in each source database:
- KEGG: Dimethylallyl diphosphate + 12alpha,13alpha-Dihydroxyfumitremorgin C <=> Diphosphate + Fumitremorgin B
- MetaCyc: prenyl diphosphate + 12alpha,13alpha-dihydroxyfumitremorgin C => diphosphate + fumitremorgin B
- Rhea: 12alpha,13alpha-dihydroxyfumitremorgin C + dimethylallyl diphosphate = fumitremorgin B + diphosphate
- ModelSEED: DMAPP + 12alpha,13alpha-Dihydroxyfumitremorgin C = PPi + H+ + Fumitremorgin B

Names: dimethylallyl-diphosphate:12alpha,13alpha-dihydroxyfumitremorgin C dimethylallyl-N-1-transferase; 12alpha,13alpha-dihydroxyfumitremorgin C prenyltransferase
EC numbers: 2.5.1.110 (12alpha,13alpha-dihydroxyfumitremorgin C prenyltransferase)
Source identifiers: KEGG R10457, MetaCyc RXN-14420, Rhea 35971, ModelSEED rxn40251
MetaNetX MNXR113797
